Mechanism of therapeutic strategies targeting pyroptosis for AD
Pyroptosis in Alzheimer’s Disease: Mechanisms and Therapeutic Potential. Tian Tang, et al. Cell Mol Neurobiol. 2025 Dec;45(NA). PMC12174016, F2

The mechanism of therapeutic strategies targeting pyroptosis for AD. Glyburide binds to KATP channels, MCC950 inhibits ASC oligomerization, OLT1177 suppresses the ATPase activity of NLRP3, CSB6B inhibits the NF-κB signaling pathway, Salidroside inhibits the TLR4/NF-κB pathway or TXNIP expression, and Oridonin binds with the cysteine 279 of NLRP3 in NACHT domain. All these inhibitors ultimately suppress NLRP3 expression or activation. VX-765, Z-DEVD-FMK, DJ-1, and L7 inhibit caspase-1. MAF, NecrosulfonamideDJ-1, Disulfiram, and miRNA-22 inhibit GSDMD cleavage

Candidate Homo sapiens genes, from OCR of the figure and alias matching: NLRP3, TLR4, TXNIP, MAF, GSDMD
